Class: enzyme

Ligands:
- BIIB068 (inhibitor, inhibition; pKd 6.9; human; PMID 32696648)
- compound 1 [PMID: 24793884] (inhibitor, inhibition; human; PMID 24793884)

Target: mitogen-activated protein kinase kinase kinase 19
Family: STE20 subfamily
Genes: human MAP3K19; mouse Map3k19; rat Map3k19